# TRR2

Organism: Saccharomyces cerevisiae S288C
Source: Gene Ontology annotations (SGD)

Targets (1):
- TRX3 (S000000679), Trx3p: target of thioredoxin-disulfide reductase (NADPH) activity, direct assay, PMID 10037727

Regulator gene: S000001148, thioredoxin-disulfide reductase TRR2
